Organism: Chromobacterium violaceum (strain ATCC 12472 / DSM 30191 / JCM 1249 / CCUG 213 / NBRC 12614 / NCIMB 9131 / NCTC 9757 / MK)

Sub-pathway: agmatine from L-arginine
Step 1 of 1: Biosynthetic arginine decarboxylase, gene speA (CV_2876), UniProt Q7NU27, EC 4.1.1.19
  L-arginine + H(+) = agmatine + CO2 [RHEA:17641]
  Cofactors: Mg(2+), pyridoxal 5'-phosphate
  Evidence for the pathway: by sequence model

Pathway: agmatine biosynthesis (amine and polyamine biosynthesis) in Chromobacterium violaceum (strain ATCC 12472 / DSM 30191 / JCM 1249 / CCUG 213 / NBRC 12614 / NCIMB 9131 / NCTC 9757 / MK).
